Relations of Homo sapiens MOSPD1 in Comparative Toxicogenomics Database, through Pathway Commons
Gene-to-gene relations here were derived automatically, often by joining two papers through a shared chemical. They need not mean that one gene acts on the other.

MOSPD1 has its expression controlled by INS [PMID 28628672]; NOG [PMID 27188386].
MOSPD1 has its state changed by AQP7 [PMID 11972053, 32406909]; AQP9 [PMID 11972053, 19341753, 32406909]; AS3MT [PMID 28537708, 32406909]; CTSL [PMID 23968587, 32406909]; GSTO1 [PMID 16930657, 32406909]; PNP [PMID 12928150, 19248796, 32406909]; SLCO1B1 [PMID 16479312, 32406909].
MOSPD1 is affected by (-)-demecolcine [PMID 23649840]; 1-nitropyrene [PMID 19041380]; 2,3,7,8-tetrachlorodibenzodioxine [PMID 20702594, 21570461, 22574217]; 3-isobutyl-1-methyl-7H-xanthine [PMID 28628672]; 4,4'-sulfonyldiphenol [PMID 28628672]; Lactic Acid [PMID 30851411]; N(alpha)-methyl-L-tryptophan [PMID 31054353]; acrylamide [PMID 32763439]; aflatoxin B1 [PMID 20106945, 21632981, 21641981, 27153756]; aristolochic acid A [PMID 33212167]; arsenite(3-) [PMID 32406909]; atrazine [PMID 22378314]; benzo[a]pyrene [PMID 21632981, 21871943, 22228805, 22316170, 26238291, 27901495]; benzo[a]pyrene diol epoxide I [PMID 20018196]; bisphenol A [PMID 25181051, 30903817, 31601247]; butanal [PMID 26079696]; cobalt dichloride [PMID 19376846]; copper(II) sulfate [PMID 19549813]; coumestrol [PMID 19167446]; crocidolite asbestos [PMID 18687144]; cyclosporin A [PMID 20106945, 25562108]; cylindrospermopsin [PMID 24921660]; dexamethasone [PMID 28628672]; diethylstilbestrol [PMID 36621641]; dorsomorphin [PMID 27188386].
MOSPD1 is affected by ethyl methanesulfonate [PMID 23649840]; formaldehyde [PMID 23649840]; indometacin [PMID 28628672]; isotretinoin [PMID 20436886]; methyl methanesulfonate [PMID 23649840]; paracetamol [PMID 21420995, 29067470, 33387578]; phenobarbital [PMID 19159669]; phenylmercury acetate [PMID 26272509, 27188386]; silicon dioxide [PMID 25895662]; sodium arsenite [PMID 34032870]; sunitinib [PMID 31533062]; tert-butyl hydroperoxide [PMID 15336504]; valproic acid [PMID 23179753].
MOSPD1 is in a complex with G3BP1.